Data on one enzyme class from the literature (BRENDA)

Natural substrates and products:
- MMKMO is involved in the conversion of the monocyclic monoterpene ketone intermediates formed in the degradation pathways of all stereoisomers of three different monocyclic monoterpenes, i.e. limonene, (dihydro)carveol and menthol. MMKMO converts all enantiomers of the natural substrates with almost equal efficiency; Rhodococcus erythropolis, Rhodococcus erythropolis DCL14 [van der Werf 2000]
- NADPH-dependent 1-hydroxy-2-oxolimonene 1,2-monooxygenase is involved in the limonene degradation pathway; Rhodococcus erythropolis, Rhodococcus erythropolis DCL14 [van der Werf 1999]

Substrates and products:
- MMKMO converts all enantiomers of the natural substrates with almost equal efficiency. No activity with NADH; Rhodococcus erythropolis, Rhodococcus erythropolis DCL14 [van der Werf 2000]
- (1R)-pulegone + NADPH + H+ + O2 -> ? (31% of the activity with (1R,4R)-dihydrocarvone); Rhodococcus erythropolis, Rhodococcus erythropolis DCL14 [van der Werf 2000]
- (1R,4R)-dihydrocarvone + NADPH + H+ + O2 -> (4R,7R)-4-isopropenyl-7-methyl-2-oxo-oxepanone + NADP+ + H2O; Rhodococcus erythropolis, Rhodococcus erythropolis DCL14 [van der Werf 2000]
- (1R,4S)-1-hydroxy-2-oxolimonene + NADPH + H+ + O2 -> (3S)-3-isopropenyl-6-oxoheptanoate + NADP+ + H2O; Rhodococcus erythropolis, Rhodococcus erythropolis DCL14 [van der Werf 1999]
- (1R,4S)-1-hydroxy-2-oxolimonene + NADPH + H+ + O2 -> 3-isopropenyl-6-oxoheptanoate + NADP+ + H2O (3-isopropenyl-6-oxoheptanoate is the spontaneous rearrangement product of the lactone formed by MMKMO. 133% of the activity with (1R,4R)-dihydrocarvone); Rhodococcus erythropolis, Rhodococcus erythropolis DCL14 [van der Werf 2000]
- (1R,4S)-menthone + NADPH + H+ + O2 -> (4R,7S)-7-isopropyl-4-methyl-2-oxo-oxepanone + NADP+ + H2O (76% of the activity with (1R,4R)-dihydrocarvone); Rhodococcus erythropolis [van der Werf 2000]
- (1S)-pulegone + NADPH + H+ + O2 -> ? (51% of the activity with (1R,4R)-dihydrocarvone); Rhodococcus erythropolis [van der Werf 2000]
- (1S,4R)-1-hydroxy-2-oxolimonene + NADPH + H+ + O2 -> (3R)-3-isopropenyl-6-oxoheptanoate + NADP+ + H2O; Rhodococcus erythropolis [van der Werf 1999]
- (1S,4R)-1-hydroxy-2-oxolimonene + NADPH + H+ + O2 -> 3-isopropenyl-6-oxoheptanoate + NADP+ + H2O (3-isopropenyl-6-oxoheptanoate is the spontaneous rearrangement product of the lactone formed by MMKMO. 88% of the activity with (1R,4R)-dihydrocarvone); Rhodococcus erythropolis [van der Werf 2000]
- (1S,4R)-dihydrocarvone + NADPH + H+ + O2 -> ?; Rhodococcus erythropolis [van der Werf 2000]
- (1S,4R)-menthone + NADPH + H+ + O2 -> (4S,7R)-7-isopropyl-4-methyl-2-oxo-oxepanone + NADP+ + H2O (82% of the activity with (1R,4R)-dihydrocarvone); Rhodococcus erythropolis [van der Werf 2000]
- (1S,4R)iso-dihydrocarvone + NADPH + H+ + O2 -> (3S,4R)-6-isopropenyl-3-methyl-2-oxo-oxepanone + NADP+ + H2O; Rhodococcus erythropolis [van der Werf 2000]
- (4S)-carvone + NADPH + H+ + O2 -> ? (14% of the activity with (1R,4R)-dihydrocarvone); Rhodococcus erythropolis [van der Werf 2000]
- 1,2-cyclohexanedione + NADPH + H+ + O2 -> ? (95% of the activity with (1R,4R)-dihydrocarvone); Rhodococcus erythropolis [van der Werf 2000]
- 1,4-cyclohexanedione + NADPH + H+ + O2 -> ? (92% of the activity with (1R,4R)-dihydrocarvone); Rhodococcus erythropolis [van der Werf 2000]
- 2,2-dimethylcyclohexanone + NADPH + H+ + O2 -> ? (161% of the activity with (1R,4R)-dihydrocarvone); Rhodococcus erythropolis [van der Werf 2000]
- 2,6-dimethylcyclohexanone + NADPH + H+ + O2 -> ? (108% of the activity with (1R,4R)-dihydrocarvone); Rhodococcus erythropolis [van der Werf 2000]
- 2-allylcyclohexanone + NADPH + H+ + O2 -> ? (145% of the activity with (1R,4R)-dihydrocarvone); Rhodococcus erythropolis [van der Werf 2000]
- 2-chlorocyclohexanone + NADPH + H+ + O2 -> ? (112% of the activity with (1R,4R)-dihydrocarvone); Rhodococcus erythropolis [van der Werf 2000]
- 2-methoxycyclohexanone + NADPH + H+ + O2 -> ? (168% of the activity with (1R,4R)-dihydrocarvone); Rhodococcus erythropolis [van der Werf 2000]
- 2-methylcyclohexanone + NADPH + H+ + O2 -> ? (155% of the activity with (1R,4R)-dihydrocarvone); Rhodococcus erythropolis [van der Werf 2000]
- 2-phenylcyclohexanone + NADPH + O2 -> ? (148% of the activity with (1R,4R)-dihydrocarvone); Rhodococcus erythropolis [van der Werf 2000]
- 3-methylcyclohexanone + NADPH + H+ + O2 -> ? (151% of the activity with (1R,4R)-dihydrocarvone); Rhodococcus erythropolis [van der Werf 2000]
- 4-methylcyclohexanone + NADPH + H+ + O2 -> ? (40% of the activity with (1R,4R)-dihydrocarvone); Rhodococcus erythropolis [van der Werf 2000]
- 8-mercaptomenthone + NADPH + H+ + O2 -> ? (14% of the activity with (1R,4R)-dihydrocarvone); Rhodococcus erythropolis [van der Werf 2000]
- cycloheptanone + NADPH + H+ + O2 -> ? (10% of the activity with (1R,4R)-dihydrocarvone); Rhodococcus erythropolis [van der Werf 2000]
- cyclohexanone + NADPH + H+ + O2 -> ? (151% of the activity with (1R,4R)-dihydrocarvone); Rhodococcus erythropolis [van der Werf 2000]
- cyclopentanone + NADPH + H+ + O2 -> ? (12% of the activity with (1R,4R)-dihydrocarvone); Rhodococcus erythropolis [van der Werf 2000]
- dihydrocarvone + NADPH + O2 -> 4-isopropenyl-7-methyl-2-oxo-oxepanone + NADP+ + H2O (no activity with NADH); Rhodococcus erythropolis [van der Werf 1999]
- norcamphor + NADPH + H+ + O2 -> ? (145% of the activity with (1R,4R)-dihydrocarvone); Rhodococcus erythropolis [van der Werf 2000]

Cofactors:
- FAD (contains 1 mol FAD per monomer as prosthetic group); Rhodococcus erythropolis [van der Werf 2000]
- NADPH (no activity with NADH); Rhodococcus erythropolis [van der Werf 2000]

Inhibitors (-):
- no inhibition with 1 mM iodoacetate, iodoacetamide, EDTA, 2,2'-dipyridyl and DTT; Rhodococcus erythropolis [van der Werf 2000]
- ATP; Rhodococcus erythropolis [van der Werf 2000]
- HgCl2 (1 mM, 85% inhibition); Rhodococcus erythropolis [van der Werf 2000]
- p-chloromercuriobenzoate (0.1 mM, 14% inhibition); Rhodococcus erythropolis [van der Werf 2000]
- phenylhydrazine (1 mM, 10% inhibition); Rhodococcus erythropolis [van der Werf 2000]
- SDS (1 mM, 97% inhibition); Rhodococcus erythropolis [van der Werf 2000]
- ZnCl2 (1 mM 33% inhibition); Rhodococcus erythropolis [van der Werf 2000]

Ki:
- 9.5 mM for ATP; Rhodococcus erythropolis [van der Werf 2000]

KM:
- 0.038 mM for NADPH; Rhodococcus erythropolis [van der Werf 2000]
- 0.12 mM for (1R,4S)-menthone (30°C and glyine/NaOH buffer, pH 9.5); Rhodococcus erythropolis [van der Werf 2000]
- 0.13 mM for (1S,4R)-1-hydroxy-2-oxolimonene (30°C and glyine/NaOH buffer, pH 9.5); Rhodococcus erythropolis [van der Werf 2000]
- 0.13 mM for (4R)-dihydrocarvone (30°C and glyine/NaOH buffer, pH 9.5); Rhodococcus erythropolis [van der Werf 2000]

kcat:
- 3.6 s-1 for (1R,4S)-menthone (30°C and glyine/NaOH buffer, pH 9.5); Rhodococcus erythropolis [van der Werf 2000]
- 3.9 s-1 for (1S,4R)-1-hydroxy-2-oxolimonene (30°C and glyine/NaOH buffer, pH 9.5); Rhodococcus erythropolis [van der Werf 2000]
- 3.9 s-1 for (4R)-dihydrocarvone (30°C and glyine/NaOH buffer, pH 9.5); Rhodococcus erythropolis [van der Werf 2000]
- 4.9 s-1 for (1R,4S)-1-hydroxy-2-oxolimonene (30°C and glyine/NaOH buffer, pH 9.5); Rhodococcus erythropolis [van der Werf 2000]
- 6 s-1 for (1S,4R)-menthone (30°C and glyine/NaOH buffer, pH 9.5); Rhodococcus erythropolis [van der Werf 2000]

Source tissue:
- culture condition:(4R)-limonene-grown cell; Rhodococcus erythropolis [van der Werf 1999]

Subunits:
- monomer (1 * 60000, SDS-PAGE); Rhodococcus erythropolis [van der Werf 2000]

Molecular weight:
- 57000 Da (gel filtration); Rhodococcus erythropolis [van der Werf 2000]
- 60000 Da (1 * 60000, SDS-PAGE); Rhodococcus erythropolis [van der Werf 2000]

pH optimum:
- 8; Rhodococcus erythropolis [van der Werf 1999]
- 8.3 (pH-optimum in Tris/HCl buffer); Rhodococcus erythropolis [van der Werf 2000]
- 9.5 (pH-optimum in glycine/NaOH buffer); Rhodococcus erythropolis [van der Werf 2000]

Temperature optimum:
- 36 °C; Rhodococcus erythropolis [van der Werf 2000]

pH stability:
- 10 (4 min, inactivation of MMKMO in glycine/NaOH buffer is observed above pH 8.5); Rhodococcus erythropolis [van der Werf 2000]
- 8.5 (4 min, inactivation of MMKMO in Tris/HCl buffer is observed above pH 8.5); Rhodococcus erythropolis [van der Werf 2000]

Thermal stability:
- 40 °C (inactivation above); Rhodococcus erythropolis [van der Werf 2000]

Enzyme: EC 1.14.13.105: monocyclic monoterpene ketone monooxygenase.
Synonyms: Baeyer-Villiger mono-oxygenase, Baeyer-Villiger monooxygenase, BVMO, dihydrocarvone 1,2-monooxygenase, MMKMO, monocyclic monoterpene ketone mono-oxygenase, NADPH-dependent 1-hydroxy-2-oxolimonene 1,2-monooxygenase, NADPH-dependent dihydrocarvone monooxygenase
KEGG pathways: Biosynthesis of secondary metabolites; Limonene and pinene degradation; Monoterpenoid biosynthesis
MetaCyc pathways: (4R)-carveol and (4R)-dihydrocarveol degradation; (4S)-carveol and (4S)-dihydrocarveol degradation; limonene degradation I (D-limonene); limonene degradation II (L-limonene)
Protein:
- Rhodococcus erythropolis, Rhodococcus erythropolis DCL14 [van der Werf 1999, van der Werf 2000]
Names used:
- Baeyer-Villiger mono-oxygenase; Rhodococcus erythropolis [van der Werf 2000]
- Baeyer-Villiger monooxygenase; Rhodococcus erythropolis [van der Werf 1999]
- BVMO; Rhodococcus erythropolis [van der Werf 2000]
- dihydrocarvone 1,2-monooxygenase; Rhodococcus erythropolis [van der Werf 1999]
- MMKMO; Rhodococcus erythropolis [van der Werf 2000]
- monocyclic monoterpene ketone mono-oxygenase; Rhodococcus erythropolis [van der Werf 2000]
- NADPH-dependent 1-hydroxy-2-oxolimonene 1,2-monooxygenase; Rhodococcus erythropolis [van der Werf 1999]
- NADPH-dependent dihydrocarvone monooxygenase; Rhodococcus erythropolis [van der Werf 1999]

References:
[van der Werf 1999] van der Werf, M.J.; Swarts, H.J.; de Bont, J.A. Rhodococcus erythropolis DCL14 contains a novel degradation pathway for limonene (1999), Appl. Environ. Microbiol., 65, 2092-2102.
[van der Werf 2000] van der Werf, M.J. Purification and characterization of a Baeyer-Villiger mono-oxygenase from Rhodococcus erythropolis DCL14 involved in three different monocyclic monoterpene degradation pathways (2000), Biochem. J., 347 Pt 3, 693-701.